RHEA:76759: dodecan-1-ol + reduced [NADPH--hemoprotein reductase] + O2 = 1,5-dodecanediol + oxidized [NADPH--hemoprotein reductase] + H2O + H(+)

Left side:
- dodecan-1-ol: CHEBI:28878; formula C12H26O, charge 0; SMILES CCCCCCCCCCCCO
- reduced [NADPH--hemoprotein reductase]: GENERIC:11964; reactive part FMNH2 (CHEBI:57618)
- O2 [dioxygen]: CHEBI:15379; formula O2, charge 0; SMILES O=O
Right side:
- 1,5-dodecanediol: CHEBI:195414; formula C12H26O2, charge 0; SMILES CCCCCCCC(O)CCCCO
- oxidized [NADPH--hemoprotein reductase]: GENERIC:11965; reactive part FMN (CHEBI:58210)
- H2O [water]: CHEBI:15377; formula H2O, charge 0; SMILES O
- H(+) [hydron]: CHEBI:15378; formula H, charge 1; SMILES [H+]
Reaction SMILES (left to right): CCCCCCCCCCCCO.CC1=C(C)C=C2C(=C1)NC1=C(NC(=O)NC1=O)N2C[C@H](O)[C@H](O)[C@H](O)COP(=O)([O-])[O-].O=O>>CCCCCCCC(O)CCCCO.CC1=C(C)C=C2C(=C1)/N=C1/C(=O)[N-]C(=O)N=C1N2C[C@H](O)[C@H](O)[C@H](O)COP(=O)([O-])[O-].[H]O[H].[H+]
Status: approved, chemically balanced.

Enzymes curated in Swiss-Prot (8 proteins, 8 organisms):
- Aspergillus kawachii (strain NBRC 4308) (White koji mold) (Aspergillus awamori var. kawachi): CYP505E5, Self-sufficient cytochrome P450 monooxygenase CYP505E5 (G7XMT1; physiological direction left-to-right; experimental; PMID:36607403)
- Aspergillus niger: CYP505E5, Self-sufficient cytochrome P450 monooxygenase CYP505E5 (A0A100IM63; physiological direction left-to-right; experimental; PMID:36607403)
- Aspergillus niger (strain ATCC MYA-4892 / CBS 513.88 / FGSC A1513): CYP505E1, Self-sufficient cytochrome P450 monooxygenase CYP505E1 (A2QLV1; physiological direction left-to-right; experimental; PMID:36607403)
- Aspergillus terreus (strain NIH 2624 / FGSC A1156): CYP505E3, Self-sufficient cytochrome P450 monooxygenase CYP505E3 (Q0D1W9; physiological direction left-to-right; experimental; PMID:32147902, PMID:36607403)
- Penicillium camemberti (strain FM 013): CYP505E4, Self-sufficient cytochrome P450 monooxygenase CYP505E4 (A0A0G4P2K0; physiological direction left-to-right; experimental; PMID:36607403)
- Penicillium expansum (Blue mold rot fungus): CYP505E4, Self-sufficient cytochrome P450 monooxygenase CYP505E4 (A0A0A2J1Z6; physiological direction left-to-right; experimental; PMID:36607403)
- Penicillium freii: CYP505E4, Self-sufficient cytochrome P450 monooxygenase CYP505E4 (A0A101MN42; physiological direction left-to-right; experimental; PMID:36607403)
- Phanerodontia chrysosporium (White-rot fungus) (Sporotrichum pruinosum): CYP505D6, Self-sufficient cytochrome P450 monooxygenase CYP505E3 (G5EJN7; physiological direction left-to-right; experimental; PMID:30171007)

Literature: PMID:32147902, PMID:36607403
